Bexarotene
organism not stated, Comparative Toxicogenomics Database, MeSH D000077610

Bexarotene binds to protein:
- RARA, RARB, RARG, RXRA, RXRB, RXRG (PMID 9144408)
